Reaction: dolichyl beta-D-glucosyl phosphate:D-Glc-alpha-(1->3)-D-Man-alpha-(1->2)-D-Man-alpha-(1->2)-D-Man-alpha-(1->3)-[D-Man-alpha-(1->2)-D-Man-alpha-(1->3)-[D-Man-alpha-(1->2)-D-Man-alpha-(1->6)]-D-Man-alpha-(1->6)]-D-Man-beta-(1->4)-D-GlcNAc-beta-(1->4)-D-GlcNAc-diphosphodolichol alpha-1,3-glucosyltransferase
KEGG reaction R06263

## Equation
Dolichyl D-glucosyl phosphate + G10598 <=> Dolichyl phosphate + G10599

## Pathways
  N-Glycan biosynthesis (map00510)
  Metabolic pathways (map01100)

## Modules
  N-glycan precursor biosynthesis (M00055)

## Enzymes
  dolichyl-P-Glc:Glc1Man9GlcNAc2-PP-dolichol alpha-1,3-glucosyltransferase (EC 2.4.1.265)

## Orthologs
  alpha-1,3-glucosyltransferase (ALG8, K03849): human ALG8; budding yeast ALG8; Arabidopsis AT2G44660

## Cross-references
  RHEA: 31310
